# armadillo repeat-containing protein 7
KEGG ortholog K24825
Symbol: ARMC7

## Functional classification
* KEGG Orthology (KO) > Brite Hierarchies > Protein families: genetic information processing > Spliceosome
* Spliceosome > Other splicing related proteins > Minor spliceosome components > Minor spliceosome associated proteins

## Genes in model organisms
* Homo sapiens (human): ARMC7
* Mus musculus (house mouse): Armc7
* Drosophila melanogaster (fruit fly): CG14881
* Arabidopsis thaliana (thale cress): AT5G37290
* Rattus norvegicus (rat): Armc7
* Danio rerio (zebrafish): armc7
* Oryza sativa japonica (Japanese rice): 4350694

## References
* Bai R et al. Structure of the activated human minor spliceosome. Science eabg0879 (2021) doi:10.1126/science.abg0879
